# 4-aminobenzoate,NADH:oxygen oxidoreductase (1-hydroxylating, decarboxylating)
KEGG reaction R02561

## Equation
4-Aminobenzoate + Oxygen + NADH + H+ <=> 4-Hydroxyaniline + CO2 + NAD+ + H2O

## Compounds
  H2O (C00001, H2O)
  NAD+ (C00003, C21H28N7O14P2)
  NADH (C00004, C21H29N7O14P2)
  Oxygen (C00007, O2)
  CO2 (C00011, CO2)
  H+ (C00080, H)
  4-Aminobenzoate (C00568, C7H7NO2)
  4-Hydroxyaniline (C02372, C6H7NO)

## Substrate-product pairs
  NAD+ / NADH (RC00001)
  4-Aminobenzoate / 4-Hydroxyaniline (RC00115)

## Pathways
  Aminobenzoate degradation (map00627)
  Microbial metabolism in diverse environments (map01120)

## Enzymes
  4-aminobenzoate 1-monooxygenase (EC 1.14.13.27)

## Comment
  NADPH (see R02562)

## Cross-references
  RHEA: 11055
